Organism: Arabidopsis thaliana
Source: AraCyc PMN 17

Steps:
1. chlorophyllide a2 + NADPH + H+ => chlorophyllide a + NADP+ (EC 1.3.1.75)
   no enzyme is linked to this step in the database
2. chlorophyllide a + phytyl pyrophosphate + H+ <=> chlorophyll a + pyrophosphate (EC 2.5.1.62)
   enzyme: chlorophyll synthetase, encoded by G4 (AT3G51820); evidence: PMID 8552034. Note: The Arabidopsis gene G4 was isolated from etiolated seedlings [PMID 8552034], and shown to encode for an enzyme with chlorophyll synthetase activity when heterologously expressed in E. coli. The enzyme catalyzes the esterification of both chlorophyllides a and b with identical efficiency. However their esterification was shown to occur faster in the presence of geranylgeranyl pyrophosphate (GGPP) than phytyl pyrophosphate (PhyPP). The following values were assessed for the initial esterification: 8.5 pmol.min^-1.mg^-1 protein for ChlaGG and ChlbGG, and only 3.0 and 4.0 pmol.min^-1.mg^-1 protein for ChlaPhy and ChlbPhy, respectively. The esterification continued with both GGPP and PhyPP until about 90% of the substrates were esterified (20-40 min for GGPP and 40-60 min for PhyPP). The reactions stopped after about 60 min, at which time no significant difference in the yield of products esterified with PP and Phy was detectable.

Genes (1): G4

This is the pathway chlorophyll a biosynthesis (from chlorophyllide a₂) I

Identifier: PWY-5086
Pathway class: Chlorophyll a Biosynthesis
Linked pathways: chlorophyllide a -> 3,8-divinyl-chlorophyllide a biosynthesis (from uroporphyrinogen-III) I (aerobic, light-dependent)
References: PMID 12530542, 11501754, 15632054, 17148453

Summary:
Supporting evidence for this pathway in Arabidopsis thaliana col: This pathway is on the list of Common Viridiplantae Pathways (CVP) generated for the COMET project, which includes pathways that are thought to be present in all or most Viridiplantae species including algae. All UPP pathways are automatically imported into databases regardless of Pathologic predictions. Summary from MetaCyc: General Background Chlorophyll is a green photosynthetic pigment found in photosynthetic plants, algae, and bacteria. Its name is derived from ancient Greek: chloros = green and phyllon = leaf. Chlorophyll functions as the main light harvesting pigment in photosynthesis, capturing photons and transfering them to the reaction centers. Chlorophyll absorbs mostly in the blue and, to a lesser extent, red portions of the electromagnetic spectrum, hence its intense green color. There are several variants of chlorophyll (chlorophyll a, chlorophyll a', chlorophyll b, chlorophyll b', chlorophyll c1, chlorophyll c2, chlorophyll d, chlorophyll d', chlorophyll f and chlorophyll f'). Chlorophyll a is found in all green plants, cyanobacteria, euglenozoa, and all photosynthetic algae. In these organisms, the pigment is found mostly in its monovinyl form (a vinyl group at C-3 and an ethyl group at C-8). However, its biosynthetic pathway involves largely divinyl intermediates (vinyl groups at both C-3 and C-8). Two different enzymes are known to catalyze the reduction of the C-8 vinyl group. This pathway describes EC 1.3.1.75. The gene encoding this enzyme has been discovered in Arabidopsis thaliana and named G-9133 [PMID 15632054]. Homologues of the gene were initially found in the genomes of higher plants and green algae. A bacterial homolog was later found in phototrophic bacterium Chlorobaculum tepidum and named G-10101 [PMID 17148453]. The last step in the biosynthesis of chlorophyll is the esterification of a side chain. The enzyme responsible for the esterification reaction (EC 2.5.1.62) prefers phytyl diphosphate, but can also use geranylgeranyl diphosphate, in which case the geranylgeranyl side-chain is subsequently reduced to a phytyl chain by EC 1.3.1.83.
